# COPE
Organism: Homo sapiens
Identifier: O14579
Protein name: Coatomer subunit epsilon

Regulation collected from pathway and interaction resources:
RCHY1 (RING finger and CHY zinc finger domain-containing protein 1) inhibits COPE [Lit-BM-17, SIGNOR; PMID 17721809]
Binding partners, no direction known: ARF1 [HPRD, SPIKE; PMID 10921873, 16189514]; COPA [BioGRID, HINT, HPRD, IntAct, Lit-BM-17, SPIKE; PMID 31712447, 10921873, 33961781, 35271311, 8858162, 9482852, 9751720, 16169070]; COPB1 [HINT, HPRD; PMID 10921873, 33961781, 35271311, 9751720]; COPG1 [HINT, HPRD; PMID 10921873, 33961781, 35271311, 9751720]; COPG2 [HINT, HPRD, SPIKE; PMID 10921873, 33961781, 35271311, 16189514]; EFHC2 [HuRI, IntAct; PMID 25416956, 32296183]

Intercellular roles and location: intracellular